Reactions and enzymes of one metabolic pathway
1. L-threonine = 2-oxobutanoate + NH3
   enzyme: threonine synthase (EC 4.2.3.1) [Saccharomyces cerevisiae S288C THR4; Escherichia coli K-12 thrC; Arabidopsis thaliana TS1, TS2; Bacillus subtilis subsp. subtilis str. 168 thrC]; L-serine ammonia-lyase (EC 4.3.1.17) [Homo sapiens SDS, SDSL, SRR; Mus musculus Sds, Sdsl, Srr; Saccharomyces cerevisiae S288C CHA1, SDL1, YIL168W; Escherichia coli K-12 sdaA, sdaB, tdcB, tdcG; Arabidopsis thaliana SR; Bacillus subtilis subsp. subtilis str. 168 sdaAA, sdaAB]; threonine ammonia-lyase (EC 4.3.1.19) [Homo sapiens SDS, SDSL; Mus musculus Sds, Sdsl; Saccharomyces cerevisiae S288C CHA1, ILV1; Escherichia coli K-12 ilvA, tdcB; Arabidopsis thaliana OMR1; Bacillus subtilis subsp. subtilis str. 168 ilvA]; amino-acid racemase (EC 5.1.1.10) [Escherichia coli K-12 ygeA; Bacillus subtilis subsp. subtilis str. 168 racX]
   note: multi-step reaction   possibly intermediate (see [CPD:C17234], R08637); natural substrates, multi-step reaction
   ids: KEGG R00996; MetaCyc THREDEHYD-RXN; SABIO-RK 1290; BRENDA BR22834
2. L-leucine + H2O + NAD+ = 4-methyl-2-oxopentanoate + NH3 + NADH + H+
   enzyme: alanine dehydrogenase (EC 1.4.1.1) [Bacillus subtilis subsp. subtilis str. 168 ald]; phenylalanine dehydrogenase (EC 1.4.1.20); valine dehydrogenase (NAD+) (EC 1.4.1.23); valine dehydrogenase (NADP+) (EC 1.4.1.8); leucine dehydrogenase (EC 1.4.1.9) [Bacillus subtilis subsp. subtilis str. 168 yqiT]
   note: natural substrates
   ids: KEGG R01088; MetaCyc LEUCINE-DEHYDROGENASE-RXN; SABIO-RK 1350; BRENDA BR33798
3. L-leucine + 2-oxoglutarate = 4-methyl-2-oxopentanoate + L-glutamate
   enzyme: aspartate transaminase (EC 2.6.1.1) [Homo sapiens GOT1L1, GOT1, GOT2; Mus musculus Got1l1, Got1, Got2; Saccharomyces cerevisiae S288C AAT2, AAT1; Escherichia coli K-12 aspC; Arabidopsis thaliana ASP1, ASP2, ASP3, ASP4, ASP5, PAT; Bacillus subtilis subsp. subtilis str. 168 aspB, yhdR]; alanine transaminase (EC 2.6.1.2) [Homo sapiens GPT, GPT2; Mus musculus Gpt, Gpt2; Saccharomyces cerevisiae S288C ALT1; Escherichia coli K-12 alaA, alaC; Arabidopsis thaliana ALAAT1, ALAAT2, GGAT1, GGAT2]; 2-aminoadipate transaminase (EC 2.6.1.39) [Homo sapiens AADAT; Mus musculus Aadat; Saccharomyces cerevisiae S288C ARO8]; branched-chain-amino-acid transaminase (EC 2.6.1.42) [Homo sapiens BCAT1, BCAT2; Mus musculus Bcat1, Bcat2; Saccharomyces cerevisiae S288C BAT1, BAT2; Escherichia coli K-12 ilvE; Arabidopsis thaliana BCAT1, BCAT2, BCAT3, BCAT5, BCAT6; Bacillus subtilis subsp. subtilis str. 168 ilvE, ilvK]; tyrosine transaminase (EC 2.6.1.5) [Homo sapiens TAT; Mus musculus Tat; Arabidopsis thaliana ISS1, TAT]; aromatic-amino-acid transaminase (EC 2.6.1.57) [Saccharomyces cerevisiae S288C ARO8, ARO9; Escherichia coli K-12 tyrB]; leucine transaminase (EC 2.6.1.6); 2-aminohexanoate transaminase (EC 2.6.1.67); methionine transaminase (EC 2.6.1.88) [Escherichia coli K-12 ybdL; Arabidopsis thaliana BCAT3, BCAT4, ISS1]; histidinol-phosphate transaminase (EC 2.6.1.9) [Saccharomyces cerevisiae S288C HIS5; Escherichia coli K-12 hisC; Arabidopsis thaliana HISN6A, HISN6B; Bacillus subtilis subsp. subtilis str. 168 hisC]
   note: natural substrates
   ids: KEGG R01090; MetaCyc BRANCHED-CHAINAMINOTRANSFERLEU-RXN; SABIO-RK 1352; BRENDA BR47691
4. 2 pyruvate = 2-acetolactate + CO2
   enzyme: pyruvate decarboxylase (EC 4.1.1.1) [Arabidopsis thaliana PDC1, PDC2, PDC3, PDC4]; acetolactate synthase (EC 2.2.1.6) [Saccharomyces cerevisiae S288C ILV2; Escherichia coli K-12 ilvB, ilvG, ilvH, ilvI, ilvM, ilvN; Arabidopsis thaliana ALS; Bacillus subtilis subsp. subtilis str. 168 ilvB, ilvH, alsS]
   note: TPP-dependent enzymatic reaction (R00014+R03050); TPP-dependent enzymatic reaction (R00014+R04672); natural substrates
   ids: KEGG R00006,R00226; MetaCyc ACETOLACTSYN-RXN; SABIO-RK 6473,749; BRENDA BR37100,BS386675
5. L-valine + pyruvate = 3-methyl-2-oxobutanoate + L-alanine
   enzyme: alanine-oxo-acid transaminase (EC 2.6.1.12); branched-chain-amino-acid transaminase (EC 2.6.1.42) [Homo sapiens BCAT1, BCAT2; Mus musculus Bcat1, Bcat2; Saccharomyces cerevisiae S288C BAT1, BAT2; Escherichia coli K-12 ilvE; Arabidopsis thaliana BCAT1, BCAT2, BCAT3, BCAT5, BCAT6; Bacillus subtilis subsp. subtilis str. 168 ilvE, ilvK]; serine-pyruvate transaminase (EC 2.6.1.51) [Homo sapiens AGXT; Mus musculus Agxt; Arabidopsis thaliana AGT1]; valine-pyruvate transaminase (EC 2.6.1.66) [Escherichia coli K-12 avtA]
   note: natural substrates
   ids: KEGG R01215; MetaCyc VALINE-PYRUVATE-AMINOTRANSFER-RXN; BRENDA BR47703
6. acetyl-CoA + pyruvate + H2O = CoA + (2R)-2-hydroxy-2-methylbutanedioate
   enzyme: 2-isopropylmalate synthase (EC 2.3.3.13) [Saccharomyces cerevisiae S288C LEU4, LEU9; Escherichia coli K-12 leuA; Arabidopsis thaliana IPMS1, IPMS2; Bacillus subtilis subsp. subtilis str. 168 leuA]; (R)-citramalate synthase (EC 2.3.3.21)
   note: natural substrates
   ids: KEGG R07399; MetaCyc RXN-7743; SABIO-RK 9043; BRENDA BR48833
7. pyruvate + 2-oxobutyrate = (S)-acetohydroxybutyrate + CO2
   enzyme: acetolactate synthase (EC 2.2.1.6) [Saccharomyces cerevisiae S288C ILV2; Escherichia coli K-12 ilvB, ilvG, ilvH, ilvI, ilvM, ilvN; Arabidopsis thaliana ALS; Bacillus subtilis subsp. subtilis str. 168 ilvB, ilvH, alsS]
   note: TPP-dependent enzymatic reaction (R00014+R04673); natural substrates
   ids: KEGG R08648; MetaCyc ACETOOHBUTSYN-RXN; SABIO-RK 6688; BRENDA BS386670
8. (2R,3S)-3-isopropylmalate = 2-isopropylmaleate + H2O
   enzyme: 3-isopropylmalate dehydratase (EC 4.2.1.33) [Saccharomyces cerevisiae S288C LEU1; Escherichia coli K-12 leuC, leuD; Arabidopsis thaliana IIL1, SSU2, SSU3, SSU1; Bacillus subtilis subsp. subtilis str. 168 leuC, leuD]; no enzyme assigned
   note: Catalyzes the isomerization between (2R,3S)-3-isopropylmalate and 3-hydroxy-4-methyl-3-carboxypentanoate, via the formation of (2S)-2 isopropylmaleate.; natural substrates
   ids: KEGG R03968,R04001; MetaCyc 3-ISOPROPYLMALISOM-RXN,RXN-8991; SABIO-RK 3704,3736; BRENDA BR413,BR49521,BS1964
9. (2R,3S)-3-isopropylmalate + NAD+ = (2S)-2-isopropyl-3-oxosuccinate + NADH + H+
   enzyme: no enzyme assigned; 3-isopropylmalate dehydrogenase (EC 1.1.1.85) [Saccharomyces cerevisiae S288C LEU2; Escherichia coli K-12 leuB; Arabidopsis thaliana IMDH1, IMDH2, IMDH3; Bacillus subtilis subsp. subtilis str. 168 leuB]
   note: subsequently R01652; natural substrates
   ids: KEGG R04426; MetaCyc 3-ISOPROPYLMALDEHYDROG-RXN; BRENDA BR47597,BS371258,BS373119
10. (R)-2-Methylmalate = 2-methylmaleate + H2O
   enzyme: maleate hydratase (EC 4.2.1.31); (R)-2-methylmalate dehydratase (EC 4.2.1.35)
   note: natural substrates
   ids: KEGG R03896; MetaCyc R-2-METHYLMALATE-DEHYDRATASE-RXN; SABIO-RK 3641; BRENDA BR415
11. acetyl-CoA + 3-methyl-2-oxobutanoate + H2O = (2S)-2-isopropylmalate + CoA
   enzyme: 2-isopropylmalate synthase (EC 2.3.3.13) [Saccharomyces cerevisiae S288C LEU4, LEU9; Escherichia coli K-12 leuA; Arabidopsis thaliana IPMS1, IPMS2; Bacillus subtilis subsp. subtilis str. 168 leuA]; methylthioalkylmalate synthase (EC 2.3.3.17) [Arabidopsis thaliana MAM1, MAM2, MAM3]
   note: natural substrates
   ids: KEGG R01213; MetaCyc 2-ISOPROPYLMALATESYN-RXN; SABIO-RK 545; BRENDA BR47381,BS353415,BS375022,BS438748
12. L-isoleucine + 2-oxoglutarate = 3-methyl-2-oxopentanoate + L-glutamate
   enzyme: branched-chain-amino-acid transaminase (EC 2.6.1.42) [Homo sapiens BCAT1, BCAT2; Mus musculus Bcat1, Bcat2; Saccharomyces cerevisiae S288C BAT1, BAT2; Escherichia coli K-12 ilvE; Arabidopsis thaliana BCAT1, BCAT2, BCAT3, BCAT5, BCAT6; Bacillus subtilis subsp. subtilis str. 168 ilvE, ilvK]; 2-aminohexanoate transaminase (EC 2.6.1.67); (R)-amine:2-oxo acid transaminase (EC 2.6.1.B21)
   note: Also acts on L-leucine and L-valine.; natural substrates
   ids: KEGG R02199; MetaCyc BRANCHED-CHAINAMINOTRANSFERILEU-RXN; SABIO-RK 2171,9086; BRENDA BS356522,BS452227
13. L-valine + 2-oxoglutarate = 3-methyl-2-oxobutanoate + L-glutamate
   enzyme: 2-aminoadipate transaminase (EC 2.6.1.39) [Homo sapiens AADAT; Mus musculus Aadat; Saccharomyces cerevisiae S288C ARO8]; branched-chain-amino-acid transaminase (EC 2.6.1.42) [Homo sapiens BCAT1, BCAT2; Mus musculus Bcat1, Bcat2; Saccharomyces cerevisiae S288C BAT1, BAT2; Escherichia coli K-12 ilvE; Arabidopsis thaliana BCAT1, BCAT2, BCAT3, BCAT5, BCAT6; Bacillus subtilis subsp. subtilis str. 168 ilvE, ilvK]; leucine transaminase (EC 2.6.1.6); valine-pyruvate transaminase (EC 2.6.1.66) [Escherichia coli K-12 avtA]; (R)-amine:2-oxo acid transaminase (EC 2.6.1.B21)
   note: Also acts on L-isoleucine and L-leucine.; natural substrates
   ids: KEGG R01214; MetaCyc BRANCHED-CHAINAMINOTRANSFERVAL-RXN; SABIO-RK 1446; BRENDA BS356553
14. L-valine + H2O + NAD+ = 3-methyl-2-oxobutanoate + NH3 + NADH + H+
   enzyme: alanine dehydrogenase (EC 1.4.1.1) [Bacillus subtilis subsp. subtilis str. 168 ald]; glutamate dehydrogenase (EC 1.4.1.2) [Saccharomyces cerevisiae S288C GDH2; Bacillus subtilis subsp. subtilis str. 168 rocG, gudB]; phenylalanine dehydrogenase (EC 1.4.1.20); valine dehydrogenase (NAD+) (EC 1.4.1.23); L-amino-acid dehydrogenase (EC 1.4.1.5); valine dehydrogenase (NADP+) (EC 1.4.1.8); leucine dehydrogenase (EC 1.4.1.9) [Bacillus subtilis subsp. subtilis str. 168 yqiT]
   note: natural substrates
   ids: KEGG R01434; MetaCyc RXN-13184; SABIO-RK 1619; BRENDA BR50099,BS408366
15. L-Ile + H2O + NAD+ = 2-oxo-3-methylpentanoate + NH3 + NADH
   enzyme: alanine dehydrogenase (EC 1.4.1.1) [Bacillus subtilis subsp. subtilis str. 168 ald]; glutamate dehydrogenase (EC 1.4.1.2) [Saccharomyces cerevisiae S288C GDH2; Bacillus subtilis subsp. subtilis str. 168 rocG, gudB]; phenylalanine dehydrogenase (EC 1.4.1.20); valine dehydrogenase (NAD+) (EC 1.4.1.23); L-amino-acid dehydrogenase (EC 1.4.1.5); valine dehydrogenase (NADP+) (EC 1.4.1.8); leucine dehydrogenase (EC 1.4.1.9) [Bacillus subtilis subsp. subtilis str. 168 yqiT]
   note: natural substrates
   ids: KEGG R02196; MetaCyc ILEDEAMINE-RXN; SABIO-RK 7740; BRENDA BS232308
16. (2R,3R)-2,3-dihydroxy-3-methylpentanoate = 3-methyl-2-oxopentanoate + H2O
   enzyme: dihydroxy-acid dehydratase (EC 4.2.1.9) [Saccharomyces cerevisiae S288C ILV3; Escherichia coli K-12 ilvD; Arabidopsis thaliana DHAD; Bacillus subtilis subsp. subtilis str. 168 ilvD]
   note: natural substrates
   ids: KEGG R05070; MetaCyc DIHYDROXYMETVALDEHYDRAT-RXN; BRENDA BS453486
17. (R)-2,3-Dihydroxy-3-methylbutanoate <=> 3-Methyl-2-oxobutanoic acid + H2O
   enzyme: dihydroxy-acid dehydratase (EC 4.2.1.9) [Saccharomyces cerevisiae S288C ILV3; Escherichia coli K-12 ilvD; Arabidopsis thaliana DHAD; Bacillus subtilis subsp. subtilis str. 168 ilvD]
   note: natural substrates
   ids: KEGG R04441; MetaCyc DIHYDROXYISOVALDEHYDRAT-RXN
18. (R)-2,3-Dihydroxy-3-methylbutanoate + NADP+ <=> 3-Hydroxy-3-methyl-2-oxobutanoic acid + NADPH + H+
   enzyme: ketol-acid reductoisomerase (NADP+) (EC 1.1.1.86) [Saccharomyces cerevisiae S288C ILV5; Escherichia coli K-12 ilvC; Arabidopsis thaliana At3g58610; Bacillus subtilis subsp. subtilis str. 168 ilvC]
   note: natural substrates
   ids: KEGG R04440; SABIO-RK 8850
19. (S)-2-Aceto-2-hydroxybutanoate <=> (R)-3-Hydroxy-3-methyl-2-oxopentanoate
   enzyme: ketol-acid reductoisomerase (NADP+) (EC 1.1.1.86) [Saccharomyces cerevisiae S288C ILV5; Escherichia coli K-12 ilvC; Arabidopsis thaliana At3g58610; Bacillus subtilis subsp. subtilis str. 168 ilvC]; 2-acetolactate mutase (EC 5.4.99.3)
   note: natural substrates
   ids: KEGG R05069; MetaCyc RXN-14106
20. (R)-2,3-Dihydroxy-3-methylpentanoate + NADP+ <=> (R)-3-Hydroxy-3-methyl-2-oxopentanoate + NADPH + H+
   enzyme: ketol-acid reductoisomerase (NADP+) (EC 1.1.1.86) [Saccharomyces cerevisiae S288C ILV5; Escherichia coli K-12 ilvC; Arabidopsis thaliana At3g58610; Bacillus subtilis subsp. subtilis str. 168 ilvC]
   note: natural substrates
   ids: KEGG R05068
21. 2-Oxobutanoate + CO2 + NADH + H+ <=> D-erythro-3-Methylmalate + NAD+
   enzyme:  (EC 1.1.1); 3-isopropylmalate dehydrogenase (EC 1.1.1.85) [Saccharomyces cerevisiae S288C LEU2; Escherichia coli K-12 leuB; Arabidopsis thaliana IMDH1, IMDH2, IMDH3; Bacillus subtilis subsp. subtilis str. 168 leuB]
   note: natural substrates
   ids: KEGG R00994; MetaCyc RXN-7745
22. 2-acetolactate = 3-hydroxy-3-methyl-2-oxobutanoate
   enzyme: 2-acetolactate mutase (EC 5.4.99.3); ketol-acid reductoisomerase (NADP+) (EC 1.1.1.86) [Saccharomyces cerevisiae S288C ILV5; Escherichia coli K-12 ilvC; Arabidopsis thaliana At3g58610; Bacillus subtilis subsp. subtilis str. 168 ilvC]
   note: natural substrates
   ids: KEGG R03052,R05071; MetaCyc 2-ACETOLACTATE-MUTASE-RXN; SABIO-RK 2898; BRENDA BR250
23. (2S)-2-isopropyl-3-oxosuccinate + H+ = 4-methyl-2-oxopentanoate + CO2
   enzyme:  (EC SPONTANEOUS); spontaneous reaction (EC 0.0.0.0); 3-isopropylmalate dehydrogenase (EC 1.1.1.85) [Saccharomyces cerevisiae S288C LEU2; Escherichia coli K-12 leuB; Arabidopsis thaliana IMDH1, IMDH2, IMDH3; Bacillus subtilis subsp. subtilis str. 168 leuB]
   note: spontaneous (following EC 1.1.1.85 or R04426 reaction); natural substrates
   ids: KEGG R01652; MetaCyc RXN-7800; BRENDA BR52894
24. 2-Methylmaleate + H2O <=> D-erythro-3-Methylmalate
   enzyme: no enzyme assigned; (R)-2-methylmalate dehydratase (EC 4.2.1.35)
   note: natural substrates
   ids: KEGG R03898; MetaCyc RXN-7744
Gene names in square brackets are Swiss-Prot proteins with that EC number.

Pathway: Valine, leucine and isoleucine biosynthesis (KEGG pathway; reactions matched in BKMS-react)